Pathway: L-histidine degradation into L-glutamate
Organism: Flavobacterium psychrophilum (strain ATCC 49511 / DSM 21280 / CIP 103535 / JIP02/86)

Class: Amino-acid degradation

Sub-pathway: N-formimidoyl-L-glutamate from L-histidine
Step 3 of 3: Imidazolonepropionase, gene hutI (FP1780), UniProt A6H0H4, EC 3.5.2.7
  4-imidazolone-5-propanoate + H2O = N-formimidoyl-L-glutamate [RHEA:23660]
  Cofactors: Zn(2+), Fe(3+)
  Location: Cytoplasm
  Evidence for the pathway: by sequence model
